MNXR167718: reaction in the MetaNetX namespace

Reaction: ATP (MNXM3) + a 2-acylglycerol (MNXM734332) = ADP (MNXM40333) + a 2-acyl-sn-glycerol 3-phosphate (MNXM729349)
Not balanced or not checked.

The same reaction in each source database:
- Rhea 39847: a 2-acylglycerol + ATP = a 2-acyl-sn-glycerol 3-phosphate + ADP + H(+)
